Type: chemical
Organism: Homo sapiens

Targets:
1. [this chemical] down-regulates the activity of TYMS by chemical inhibition. PMID 15866500

Regulator: capecitabine
Identifier: CHEBI:31348